Reaction: NADH + O-[S-(2E,9Z,21Z-tetracontatrienoylpantetheine)-4'-phosphoryl]-L-serine residue + H(+) = O-[S-(9Z,21Z-tetracontadienoylpantetheine)-4'-phosphoryl]-L-serine residue + NAD(+)
Mass and charge balanced.
Compounds:
- NADH (MNXM10; chebi:57945), C21H27N7O14P2, charge -2, SMILES NC(=O)C1=CN([C@@H]2O[C@H](COP(=O)([O-])OP(=O)([O-])OC[C@H]3O[C@@H](N4C=NC5=C4N=CN=C5N)[C@H](O)[C@@H]3O)[C@@H](O)[C@H]2O)C=CC1
- O-[S-(2E,9Z,21Z-tetracontatrienoylpantetheine)-4'-phosphoryl]-L-serine residue (MNXM13120; chebi:87888), C54H97N3O9PS*2, charge -1, SMILES [*]N[C@@H](COP(=O)([O-])OCC(C)(C)[C@@H](O)C(=O)NCCC(=O)NCCSC(=O)/C=C/CCCCC/C=C\CCCCCCCCCC/C=C\CCCCCCCCCCCCCCCCCC)C([*])=O
- H(+) (MNXM1; mnx:PROTON), H, charge 1, SMILES [H+]
- O-[S-(9Z,21Z-tetracontadienoylpantetheine)-4'-phosphoryl]-L-serine residue (MNXM11060; chebi:87889), C54H99N3O9PS*2, charge -1, SMILES [*]N[C@@H](COP(=O)([O-])OCC(C)(C)[C@@H](O)C(=O)NCCC(=O)NCCSC(=O)CCCCCCC/C=C\CCCCCCCCCC/C=C\CCCCCCCCCCCCCCCCCC)C([*])=O
- NAD(+) (MNXM8; chebi:57540), C21H26N7O14P2, charge -1, SMILES NC(=O)C1=CC=C[N+]([C@@H]2O[C@H](COP(=O)([O-])OP(=O)([O-])OC[C@H]3O[C@@H](N4C=NC5=C4N=CN=C5N)[C@H](O)[C@@H]3O)[C@@H](O)[C@H]2O)=C1

The same reaction in each source database:
- MetaCyc: a cis,cis-delta9,21-C40:2-[acp] + NAD+ <= a trans-delta2-cis,cis-9,21-C40:3-[acp] + NADH + H+
- ModelSEED: NADH + H+ + a trans-delta2-cis,cis-9,21-C40:3-[acp] = NAD + a cis,cis-delta9,21-C40:2-[acp]

Names: trans-delta2-cis,cis-9,21-C40:3-[acyl-carrier protein] reductase; trans-delta2-cis,cis-9,21-C40:3-[acyl-carrier protein] reductase (NADPH, B-specific); RXN1G-509.c; RXN1G-509.d; enoyl-[acyl-carrier-protein] reductase (NADPH, Si-specific); meromycolic acid enoyl-[acyl-carrier-protein] reductase
EC numbers: 1.3.1.10 (enoyl-[acyl-carrier-protein] reductase (NADPH, Si-specific)); 1.3.1.118 (meromycolic acid enoyl-[acyl-carrier-protein] reductase)
Source identifiers: MetaCyc RXN1G-509, ModelSEED rxn26672, ModelSEED rxn38635
MetaNetX MNXR123588
